Pamidronate
Homo sapiens, Comparative Toxicogenomics Database, MeSH D000077268

Pamidronate results in increased expression of mRNA:
- ADM, CXCR4, DUSP1, LDHA, MAFF, MSMO1, PPP1R15A, SERTAD1, TNFRSF10B (PMID 38447685)
- TNFRSF11B (PMID 11855844)

Pamidronate results in decreased expression of protein:
- B2M, CRP, IL6 (PMID 11683535)
- BCL2 (PMID 10780527)
- COL1A1 (PMID 19597852)
- FGF23 (PMID 15838626)
- ROCK1 (PMID 16298452)

Pamidronate results in increased expression of protein:
- CRP, IL6, TNF (PMID 9351880)
- ALPL, BGLAP (PMID 11683535)
- TNFRSF11B (PMID 11855844)

Pamidronate results in increased cleavage of protein:
- CASP3, CASP9 (PMID 16298452)
- PARP1 (PMID 10780527)

Pamidronate results in decreased expression of mRNA:
- COL1A1 (PMID 19597852)
- KLHDC2 (PMID 38447685)

Pamidronate results in decreased expression of protein modified form:
- MAPK1, RHOA (PMID 16298452)

Pamidronate results in decreased activity of protein:
- FDPS (PMID 11160603)

Pamidronate results in decreased prenylation of protein:
- RAP1A (PMID 11595616)

Interactions in context:
- BIK protein results in increased susceptibility to Pamidronate (PMID 16007125)
- Pamidronate results in increased cleavage of and results in increased activity of CASP3 protein (PMID 15346059)
- [Arsenic Trioxide co-treated with Pamidronate] promotes the reaction [EGF protein results in increased phosphorylation of EGFR protein] (PMID 32337366)
- Pamidronate promotes the reaction [EGF protein results in increased phosphorylation of EGFR protein] (PMID 32337366)
- Acetylcysteine inhibits the reaction [Arsenic Trioxide promotes the reaction [Pamidronate results in decreased expression of and results in decreased activity of PTPN1 protein]] (PMID 32337366)
- Acetylcysteine inhibits the reaction [Pamidronate promotes the reaction [Arsenic Trioxide results in decreased expression of and results in decreased activity of PTPN1 protein]] (PMID 32337366)
- Acetylcysteine inhibits the reaction [Pamidronate results in decreased expression of and results in decreased activity of PTPN1 protein] (PMID 32337366)
- Arsenic Trioxide promotes the reaction [Pamidronate results in decreased expression of and results in decreased activity of PTPN1 protein] (PMID 32337366)
- Pamidronate promotes the reaction [Arsenic Trioxide results in decreased expression of and results in decreased activity of PTPN1 protein] (PMID 32337366)
- Pamidronate results in decreased expression of and results in decreased activity of PTPN1 protein (PMID 32337366)
- Pamidronate inhibits the reaction [Dexamethasone results in decreased expression of TNFRSF11B mRNA] (PMID 11855844)
- Pamidronate inhibits the reaction [Dexamethasone results in decreased expression of TNFRSF11B protein] (PMID 11855844)

Effects on cell and tissue processes:
- Pamidronate results in increased apoptotic DNA fragmentation, in Giant Cells (PMID 15037971)
- Pamidronate results in increased apoptotic DNA fragmentation, in Stromal Cells (PMID 15037971)
- Pamidronate results in increased apoptotic process, in Caco-2 Cells (PMID 11595616)
- Pamidronate results in increased apoptotic process, in Adrenal Cortex, Cell Line, Tumor (PMID 12208672)
- Pamidronate results in increased apoptotic process, in Bone Marrow, Plasma Cells, Cells, Cultured (PMID 12406088)
- Pamidronate results in increased apoptotic process, in Plasma Cells (PMID 12406088)
- Pamidronate results in increased apoptotic process, in Cell Line, Tumor (PMID 12177810)
- Pamidronate results in increased apoptotic process, in Giant Cells (PMID 15037971)
- Pamidronate results in increased apoptotic process, in Stromal Cells, Tumor Cells, Cultured (PMID 15037971)
- Pamidronate results in increased apoptotic process, in Stromal Cells (PMID 15037971)
- Pamidronate results in increased apoptotic process, in Tumor Cells, Cultured (PMID 15346059)
- Pamidronate results in increased apoptotic process, in Liver, Cell Line, Tumor (PMID 16298452)
- Pamidronate results in increased apoptotic process, in Liver, Cells, Cultured (PMID 16298452)
- Pamidronate results in increased apoptotic process, in Kidney, Cell Line, Tumor (PMID 17070308)
- Pamidronate results in increased apoptotic process, in Gingiva, Fibroblasts, Cells, Cultured (PMID 25636638)
- [Arsenic Trioxide co-treated with Pamidronate] results in increased cell death, in Prostate, Cell Line, Tumor (PMID 32337366)
- Arsenic Trioxide promotes the reaction [Pamidronate results in increased cell death], in PC-3 Cells (PMID 32337366)
- Pamidronate promotes the reaction [Arsenic Trioxide results in increased cell death], in PC-3 Cells (PMID 32337366)
- Pamidronate results in increased cell death, in Prostate, Cell Line, Tumor (PMID 32337366)
- Pamidronate results in increased cell death, in PC-3 Cells (PMID 32337366)
- Pamidronate results in decreased cell population proliferation, in Adrenal Cortex, Cell Line, Tumor (PMID 12208672)
- Pamidronate results in decreased cell population proliferation, in Cell Line, Tumor (PMID 12177810)
- Pamidronate results in decreased cell population proliferation, in Liver, Cell Line, Tumor (PMID 16298452)
- Pamidronate results in decreased cell population proliferation, in Liver, Cells, Cultured (PMID 16298452)
- Pamidronate results in decreased cell population proliferation, in Gingiva, Fibroblasts, Cells, Cultured (PMID 25636638)
- Pamidronate results in decreased cellular metabolic process, in Gingiva, Fibroblasts, Cells, Cultured (PMID 25636638)
- Pamidronate results in decreased MAPK cascade, in Liver, Cell Line, Tumor (PMID 16298452)
- Pamidronate results in decreased protein prenylation, in Caco-2 Cells (PMID 11595616)
- Acetylcysteine inhibits the reaction [Pamidronate results in decreased protein tyrosine phosphatase activity], in Prostate, Cell Line, Tumor (PMID 32337366)
- Acetylcysteine inhibits the reaction [Pamidronate results in decreased protein tyrosine phosphatase activity], in PC-3 Cells (PMID 32337366)
- Arsenic Trioxide promotes the reaction [Pamidronate results in decreased protein tyrosine phosphatase activity], in Prostate, Cell Line, Tumor (PMID 32337366)
- Arsenic Trioxide promotes the reaction [Pamidronate results in decreased protein tyrosine phosphatase activity], in PC-3 Cells (PMID 32337366)
- Pamidronate promotes the reaction [Arsenic Trioxide results in decreased protein tyrosine phosphatase activity], in Prostate, Cell Line, Tumor (PMID 32337366)
- Pamidronate promotes the reaction [Arsenic Trioxide results in decreased protein tyrosine phosphatase activity], in PC-3 Cells (PMID 32337366)
- Pamidronate results in decreased protein tyrosine phosphatase activity, in Prostate, Cell Line, Tumor (PMID 32337366)
- Pamidronate results in decreased protein tyrosine phosphatase activity, in PC-3 Cells (PMID 32337366)
- Pamidronate affects reactive oxygen species metabolic process, in Prostate, Cell Line, Tumor, Intracellular Space (PMID 32337366)
- Pamidronate affects reactive oxygen species metabolic process, in PC-3 Cells, Intracellular Space (PMID 32337366)
- [Pamidronate affects reactive oxygen species metabolic process] which results in increased abundance of Reactive Oxygen Species, in Prostate, Cell Line, Tumor, Intracellular Space (PMID 32337366)
- [Pamidronate affects reactive oxygen species metabolic process] which results in increased abundance of Reactive Oxygen Species, in PC-3 Cells, Intracellular Space (PMID 32337366)
- [Pamidronate co-treated with Arsenic Trioxide] affects reactive oxygen species metabolic process, in Prostate, Cell Line, Tumor, Intracellular Space (PMID 32337366)
- [Pamidronate co-treated with Arsenic Trioxide] affects reactive oxygen species metabolic process, in PC-3 Cells, Intracellular Space (PMID 32337366)
- [[Pamidronate co-treated with Arsenic Trioxide] affects reactive oxygen species metabolic process] which results in increased abundance of Reactive Oxygen Species, in Prostate, Cell Line, Tumor, Intracellular Space (PMID 32337366)
- [[Pamidronate co-treated with Arsenic Trioxide] affects reactive oxygen species metabolic process] which results in increased abundance of Reactive Oxygen Species, in PC-3 Cells, Intracellular Space (PMID 32337366)
